Alternate Carbon Metabolism in Escherichia coli ABU 83972
Subsystem of iECABU_c1320, a genome-scale metabolic model of Escherichia coli ABU 83972. It holds 173 reactions and 151 genes.

reaction | equation | compartment | EC | gene rule | PMID
Arabinose-5-phosphate isomerase | D-Ribulose 5-phosphate ⇌ D-Arabinose 5-phosphate | cytosol | 5.3.1.13 | kdsD or gutQ | -
N-acetylmuramate 6-phosphate hydrolase | N-acetylmuramate 6-phosphate + H2O → N-Acetyl-D-glucosamine 6-phosphate + D-Lactate | cytosol | 4.2.1.126 | murQ | -
N-acetylglucosamine-6-phosphate deacetylase | N-Acetyl-D-glucosamine 6-phosphate + H2O → Acetate + D-Glucosamine 6-phosphate | cytosol | 3.5.1.25 | nagA1 | -
Glucosamine-6-phosphate deaminase | D-Glucosamine 6-phosphate + H2O → D-Fructose 6-phosphate + Ammonium | cytosol | 3.5.99.6 | nagB | -
Allulose 6-phosphate epimerase | Allulose 6-phosphate ⇌ D-Fructose 6-phosphate | cytosol | 5.1.3.- | alsE | -
D-fructose 6-phosphate phosphatase | D-Fructose 6-phosphate + H2O → D-Fructose + Phosphate | cytosol | - | supH | -
Hexokinase (D-fructose:ATP) | ATP + D-Fructose → ADP + D-Fructose 6-phosphate + H+ | cytosol | 2.7.1.1, 2.7.1.4 | ECABU_c04720 | -
Mannitol-1-phosphate 5-dehydrogenase | D-Mannitol 1-phosphate + NAD+ ⇌ D-Fructose 6-phosphate + H+ + NADH | cytosol | 1.1.1.17 | mtlD | -
Mannose-6-phosphate isomerase | D-Mannose 6-phosphate ⇌ D-Fructose 6-phosphate | cytosol | 5.3.1.8 | manA | -
Sorbitol-6-phosphate dehydrogenase | NAD+ + D-Sorbitol 6-phosphate ⇌ D-Fructose 6-phosphate + H+ + NADH | cytosol | 1.1.1.140 | srlD | -
Xylose isomerase | D-Glucose ⇌ D-Fructose | cytosol | 5.3.1.5 | xylA | -
N-acetylmannosamine 6-phosphate epimerase | N-Acetyl-D-mannosamine 6-phosphate ⇌ N-Acetyl-D-glucosamine 6-phosphate | cytosol | 5.1.3.9 | nanE | -
Alpha-amylase | 1,4-alpha-D-glucan → Maltohexaose | cytosol | - | amyA | -
Amylomaltase (maltohexaose) | Maltose + Maltohexaose → D-Glucose + Maltoheptaose | cytosol | 2.4.1.25 | malQ | -
D-glucose O-acetyltransferase | Acetyl-CoA + D-Glucose ⇌ 6-Acetyl-D-glucose + CoA | cytosol | 2.3.1.79 | maa | -
Maltodextrin glucosidase (maltoheptaose) | H2O + Maltoheptaose → D-Glucose + Maltohexaose | cytosol | 3.2.1.20 | malZ | -
Maltodextrin glucosidase (maltohexaose) | H2O + Maltohexaose → D-Glucose + Maltopentaose | cytosol | 3.2.1.20 | malZ | -
Amylomaltase (maltopentaose) | Maltose + Maltopentaose → D-Glucose + Maltohexaose | cytosol | 2.4.1.25 | malQ | -
Maltodextrin phosphorylase (maltohexaose) | Maltohexaose + Phosphate ⇌ D-Glucose 1-phosphate + Maltopentaose | cytosol | 2.4.1.1 | malP | -
Maltodextrin phosphorylase (maltopentaose) | Maltopentaose + Phosphate ⇌ D-Glucose 1-phosphate + Maltotetraose | cytosol | 2.4.1.1 | malP | -
Maltodextrin phosphorylase (maltoheptaose) | Maltoheptaose + Phosphate ⇌ D-Glucose 1-phosphate + Maltohexaose | cytosol | 2.4.1.1 | malP | -
Phosphoglucomutase | D-Glucose 1-phosphate ⇌ D-Glucose 6-phosphate | cytosol | 5.4.2.2, 5.4.2.8, 5.4.2.5 | yqaB or pgm | -
Alpha,alpha-trehalose-phosphate synthase (UDP-forming) | D-Glucose 6-phosphate + UDPglucose → H+ + Alpha,alpha'-Trehalose 6-phosphate + UDP | cytosol | 2.4.1.15 | otsA | -
Trehalose-6-phosphate hydrolase | H2O + Alpha,alpha'-Trehalose 6-phosphate → D-Glucose 6-phosphate + D-Glucose | cytosol | 3.2.1.93, 3.2.1.122 | treC | -
Trehalose-phosphatase | H2O + Alpha,alpha'-Trehalose 6-phosphate → Phosphate + Trehalose | cytosol | 3.1.3.12 | otsB | -
Alpha,alpha-trehalase | H2O + Trehalose → 2 D-Glucose | cytosol | 3.2.1.28 | treF | -
UDPglucose--hexose-1-phosphate uridylyltransferase | Alpha-D-Galactose 1-phosphate + UDPglucose ⇌ D-Glucose 1-phosphate + UDPgalactose | cytosol | 2.7.7.12 | galT | -
UDPglucose 4-epimerase | UDPglucose ⇌ UDPgalactose | cytosol | 5.1.3.2 | galE | -
Amylomaltase (maltotetraose) | Maltose + Maltotetraose → D-Glucose + Maltopentaose | cytosol | 2.4.1.25 | malQ | -
Maltodextrin glucosidase (maltopentaose) | H2O + Maltopentaose → D-Glucose + Maltotetraose | cytosol | 3.2.1.20, 3.2.1.74 | malZ | -
Maltodextrin glucosidase (maltotetraose) | H2O + Maltotetraose → D-Glucose + Maltotriose | cytosol | - | malZ | -
Amylomaltase (maltotriose) | Maltose + Maltotriose → D-Glucose + Maltotetraose | cytosol | 2.4.1.25 | malQ | -
Maltodextrin glucosidase (maltotriose) | H2O + Maltotriose → D-Glucose + Maltose | cytosol | 3.2.1.20 | malZ | -
Maltose O-acetyltransferase | Acetyl-CoA + Maltose ⇌ Acetyl-maltose + CoA | cytosol | 2.3.1.79 | maa | -
Alpha-amylase (periplasm) | 1,4-alpha-D-glucan → Maltohexaose | periplasm | - | malS | -
Arbutin 6-phosphate glucohydrolase | Arbutin 6-phosphate + H2O → D-Glucose 6-phosphate + Hydroquinone | cytosol | 3.2.1.86 | bglA2 | -
N-Acetylneuraminate lyase | N-Acetylneuraminate → N-Acetyl-D-mannosamine + Pyruvate | cytosol | 4.1.3.3 | nanA2 | -
N-acetyl-D-mannosamine kinase | N-Acetyl-D-mannosamine + ATP → N-Acetyl-D-mannosamine 6-phosphate + ADP + H+ | cytosol | 2.7.1.60 | nanK | -
2-dehydro-3-deoxy-6-phosphogalactonate aldolase | 2-Dehydro-3-deoxy-D-galactonate 6-phosphate ⇌ Glyceraldehyde 3-phosphate + Pyruvate | cytosol | 4.1.2.21, 4.1.2.55 | dgoA | -
Tagatose-bisphosphate aldolase | D-Tagatose 1,6-biphosphate ⇌ Dihydroxyacetone phosphate + Glyceraldehyde 3-phosphate | cytosol | 4.1.2.40 | (agaZ and agaY) or (gatZ and gatY) | -
L-fuculose 1-phosphate aldolase | L-Fuculose 1-phosphate ⇌ Dihydroxyacetone phosphate + L-Lactaldehyde | cytosol | 4.1.2.17 | ygbL or fucA | -
Glycerol-3-phosphate dehydrogenase (NADP) | Glycerol 3-phosphate + NADP+ ⇌ Dihydroxyacetone phosphate + H+ + NADPH | cytosol | 1.1.1.94 | gpsA | -
Rhamnulose-1-phosphate aldolase | L-Rhamnulose 1-phosphate ⇌ Dihydroxyacetone phosphate + L-Lactaldehyde | cytosol | 4.1.2.19 | rhaD | -
Lacaldehyde reductase (S-propane-1,2-diol forming) | H+ + L-Lactaldehyde + NADH ⇌ (S)-Propane-1,2-diol + NAD+ | cytosol | 1.1.1.77 | fucO | -
Lactaldehyde dehydrogenase | H2O + L-Lactaldehyde + NAD+ → 2 H+ + L-Lactate + NADH | cytosol | 1.2.1.22 | aldA | -
Methylisocitrate lyase | Methylisocitrate ⇌ Pyruvate + Succinate | cytosol | 4.1.3.30 | prpB | -
Propanoyl-CoA: succinate CoA-transferase | Propanoyl-CoA + Succinate → Propionate (n-C3:0) + Succinyl-CoA | cytosol | 2.8.3.1 | ECABU_c32000 | -
Acetate-CoA ligase (ADP-forming) | ATP + CoA + Propionate (n-C3:0) → ADP + Phosphate + Propanoyl-CoA | cytosol | 6.2.1.13 | acs | -
2-methylcitrate synthase | H2O + Oxaloacetate + Propanoyl-CoA → 2-Methylcitrate + CoA + H+ | cytosol | 2.3.3.5 | prpC | -
2-methylcitrate dehydratase | 2-Methylcitrate → Cis-2-Methylaconitate + H2O | cytosol | 4.2.1.79 | prpD | -
2-methylisocitrate dehydratase | Cis-2-Methylaconitate + H2O ⇌ Methylisocitrate | cytosol | 4.2.1.99 | acnB | -
Phosphate acetyltransferase | Phosphate + Propanoyl-CoA → CoA + Propanoyl phosphate | cytosol | 2.3.1.8, 2.3.1.222 | pta | -
Propionate kinase | ADP + Propanoyl phosphate ⇌ ATP + Propionate (n-C3:0) | cytosol | 2.7.2.15 | tdcD | -
Methylmalonyl-CoA mutase | Succinyl-CoA → (S)-Methylmalonyl-CoA | cytosol | - | ECABU_c31990 | -
Methylmalonyl-CoA mutase | Succinyl-CoA → (R)-Methylmalonyl-CoA | cytosol | 5.4.99.2 | ECABU_c31990 | -
Acetyl-CoA:acetoacetyl-CoA transferase | Acetoacetate + Acetyl-CoA → Acetoacetyl-CoA + Acetate | cytosol | 2.8.3.9, 2.8.3.8 | atoD and atoA | -
Adenosine hydrolase | Adenosine + H2O → Adenine + D-Ribose | cytosol | 3.2.2.8, 3.2.2.7, 3.2.2.1 | ECABU_c00300 | -
Ribokinase | ATP + D-Ribose → ADP + H+ + Alpha-D-Ribose 5-phosphate | cytosol | 2.7.1.15 | rbsK | -
Phosphopentomutase | Alpha-D-Ribose 1-phosphate ⇌ Alpha-D-Ribose 5-phosphate | cytosol | 5.4.2.7, 5.4.2.2 | yhfW or deoB | -
Ribose 5-phosphate phosphatase | H2O + Alpha-D-Ribose 5-phosphate → Phosphate + D-Ribose | cytosol | - | supH | -
Alcohol dehydrogenase (glycerol) | D-Glyceraldehyde + H+ + NADH ⇌ Glycerol + NAD+ | cytosol | 1.1.1.72, 1.1.1.21 | frmA | -
Glycerol kinase | ATP + Glycerol → ADP + Glycerol 3-phosphate + H+ | cytosol | 2.7.1.30 | glpK | -
Glycerol-3-phosphatase | Glycerol 3-phosphate + H2O → Glycerol + Phosphate | cytosol | 3.1.3.2, 3.1.3.21 | supH | -
Glycerol dehydrogenase | Glycerol + NAD+ → Dihydroxyacetone + H+ + NADH | cytosol | 1.1.1.6 | gldA | -
Dihydroxyacetone phosphotransferase | Dihydroxyacetone + Phosphoenolpyruvate → Dihydroxyacetone phosphate + Pyruvate | cytosol | 2.7.1.121 | dhaK and dhaL and dhaM and ptsH and ptsI | -
Aldehyde dehydrogenase (propanal, NADP) | H2O + NADP+ + Propanal → 2 H+ + NADPH + Propionate (n-C3:0) | cytosol | - | aldB | -
Aldehyde dehydrogenase (butanal, NAD) | Butanal + H2O + NAD+ → Butyrate (n-C4:0) + 2 H+ + NADH | cytosol | - | - | -
Acetyl-CoA:butyrate-CoA transferase | Acetyl-CoA + Butyrate (n-C4:0) → Acetate + Butanoyl-CoA | cytosol | 2.8.3.8 | atoD and atoA | -
Allose kinase | D-Allose + ATP → ADP + D-Allose 6-phosphate + H+ | cytosol | 2.7.1.55 | alsK | -
Allose 6-phosphate isomerase | D-Allose 6-phosphate ⇌ Allulose 6-phosphate | cytosol | 5.3.1.6 | rpiB | -
Allantoate amidohydrolase | Allantoate + 2 H2O + 2 H+ → CO2 + 2 Ammonium + (-)-Ureidoglycolate | cytosol | 3.5.3.9 | allC | -
Ureidoglycolate dehydrogenase | NAD+ + (-)-Ureidoglycolate → H+ + NADH + Oxalureate | cytosol | 1.1.1.154, 1.1.1.350 | allD | -
Altronate hydrolase | D-Altronate → 2-Dehydro-3-deoxy-D-gluconate + H2O | cytosol | 4.2.1.7 | uxaA | -
2-dehydro-3-deoxygluconokinase | 2-Dehydro-3-deoxy-D-gluconate + ATP → 2-Dehydro-3-deoxy-D-gluconate 6-phosphate + ADP + H+ | cytosol | 2.7.1.45, 2.7.1.178 | kdgK | -
L-ascorbate 6-phosphate lactonase | L-ascorbate-6-phosphate + H2O → 3-keto-L-gulonate-6-phosphate + H+ | cytosol | 3.1.1.- | ulaG | -
3-keto-L-gulonate 6-phosphate decarboxylase | 3-keto-L-gulonate-6-phosphate + H+ → CO2 + L-Xylulose 5-phosphate | cytosol | 4.1.1.85 | ulaD or sgbH | -
L-xylulose 5-phosphate 3-epimerase | L-Xylulose 5-phosphate → L-Ribulose 5-phosphate | cytosol | 5.-.-.-, 5.1.3.22 | ulaE | -
L-ribulose-phosphate 4-epimerase | L-Ribulose 5-phosphate ⇌ D-Xylulose 5-phosphate | cytosol | 5.1.3.4 | ulaF or sgbE or araD | -
L-arabinose isomerase | L-Arabinose ⇌ L-Ribulose | cytosol | 5.3.1.4, 5.3.1.5 | araA | -
L-ribulokinase (L-ribulose) | ATP + L-Ribulose → ADP + H+ + L-Ribulose 5-phosphate | cytosol | 2.7.1.16 | araB | -
2,3-diaminopropionate amonnia lyase | 2,3-diaminopropionate + H2O → 2 Ammonium + Pyruvate | cytosol | 4.3.1.15 | ygeX | -
Dihydropteridine reductase | 6,7-Dihydropteridine + 3 H+ + NADPH → NADP+ + 5,6,7,8-tetrahydropteridine | cytosol | 1.5.1.34 | nfnB | - Closed in the default model.
Dihydropteridine reductase (NADH) | 6,7-Dihydropteridine + 3 H+ + NADH → NAD+ + 5,6,7,8-tetrahydropteridine | cytosol | 1.5.1.34 | nfnB | - Closed in the default model.
2,5-diketo-D-gluconate reductase | 2,5-diketo-D-gluconate + H+ + NADPH → 2-Dehydro-L-gulonate + NADP+ | cytosol | - | dkgB or dkgA | -
2-Dehydro-L-gulonate reductase to gluconate (NADH) | 2-Dehydro-L-gulonate + H+ + NADH → D-Gluconate + NAD+ | cytosol | - | yiaE | -
5-dehydro-D-gluconate reductase | 5-Dehydro-D-gluconate + H+ + NADPH ⇌ D-Gluconate + NADP+ | cytosol | 1.1.1.69 | idnO | -
Gluconokinase | ATP + D-Gluconate → 6-Phospho-D-gluconate + ADP + H+ | cytosol | 2.7.1.12 | idnK or gntK | -
2-Dehydro-L-gulonate reductase to gluconate (NADPH) | 2-Dehydro-L-gulonate + H+ + NADPH → D-Gluconate + NADP+ | cytosol | - | yiaE | -
2-dehydro-L-gulonate reductase (NADH) | 2-Dehydro-L-gulonate + H+ + NADH → L-Idonate + NAD+ | cytosol | - | yiaE | -
L-idonate 5-dehydrogenase | 5-Dehydro-D-gluconate + H+ + NADH ⇌ L-Idonate + NAD+ | cytosol | 1.1.1.264, 1.1.1.366 | idnD | -
2-dehydro-L-gulonate reductase (NADPH) | 2-Dehydro-L-gulonate + H+ + NADPH → L-Idonate + NADP+ | cytosol | - | yiaE | -
2,5-diketo-D-gluconate reductase (NADH) | 2,5-diketo-D-gluconate + H+ + NADH → 5-Dehydro-D-gluconate + NAD+ | cytosol | - | yiaE | -
L-indonate 5-dehydrogenase (NADP) | 5-Dehydro-D-gluconate + H+ + NADPH → L-Idonate + NADP+ | cytosol | 1.1.1.264 | idnD | -
2,5-diketo-D-gluconate reductase (NADPH) | 2,5-diketo-D-gluconate + H+ + NADPH → 5-Dehydro-D-gluconate + NADP+ | cytosol | 1.1.1.215 | yiaE | -
Diacetylchitobiose-6-phosphate hydrolase | Diacetylchitobiose-6-phosphate + H2O → N-Acetyl-D-glucosamine 6-phosphate + N-Acetyl-D-glucosamine | cytosol | - | celF | -
2,3 dioxo-L-gulonate reductase | 2,3-Dioxo-L-gulonate + H+ + NADH → 3-Dehydro-L-gulonate + NAD+ | cytosol | 1.1.1.130 | dlgD | -
3-keto-L-gulonate kinase | 3-Dehydro-L-gulonate + ATP → 3-keto-L-gulonate-6-phosphate + ADP + H+ | cytosol | 2.7.1.53 | lyxK | -
D(-)-tartrate dehydratase | D-tartrate → H2O + Oxaloacetate | cytosol | 4.2.1.81 | fumA | -
L-fucose isomerase | L-Fucose ⇌ L-fuculose | cytosol | 5.3.1.3 | fucI | -
L-fuculokinase | ATP + L-fuculose → ADP + L-Fuculose 1-phosphate + H+ | cytosol | 2.7.1.51 | fucK | -
Fructose-1-phosphate kinase | ATP + D-Fructose 1-phosphate → ADP + D-Fructose 1,6-bisphosphate + H+ | cytosol | 2.7.1.56 | fruK | -
Aldose-1-epimerase | Beta D-Galactose → D-Galactose | periplasm | 5.1.3.3 | galM | -
A-galactosidase (melibiose) | H2O + Melibiose → D-Galactose + D-Glucose | cytosol | 3.2.1.22 | melA | -
Galactokinase | ATP + D-Galactose ⇌ ADP + Alpha-D-Galactose 1-phosphate + H+ | cytosol | 2.7.1.6 | wcaK or galK | -
Glycerol-2-phosphate phosphatase | Glycerol 2-phosphate + H2O → Glycerol + Phosphate | cytosol | 3.1.3.19 | suhB | -
Glycerol 2-phosphate phosphatase (periplasmic) | Glycerol 2-phosphate + H2O → Glycerol + Phosphate | periplasm | 3.1.3.19 | aphA | -
Cytidine hydrolase | Cytidine + H2O → Cytosine + D-Ribose | cytosol | 3.2.2.3, 3.2.2.8 | rihB or rihA or ECABU_c00300 | -
Galactarate dehydratase | D-Galactarate → 5-Dehydro-4-deoxy-D-glucarate + H2O | cytosol | 4.2.1.42 | garD | -
5-dehydro-4-deoxyglucarate aldolase | 5-Dehydro-4-deoxy-D-glucarate → 2-Hydroxy-3-oxopropanoate + Pyruvate | cytosol | 4.1.2.20 | garL | -
Hydroxypyruvate isomerase | Hydroxypyruvate ⇌ 2-Hydroxy-3-oxopropanoate | cytosol | 5.3.1.22 | hyi | -
Tartronate semialdehyde reductase | 2-Hydroxy-3-oxopropanoate + H+ + NADH ⇌ (R)-Glycerate + NAD+ | cytosol | 1.1.1.60 | glxR or garR | -
L-galactonate oxidoreductase | L-Galactonate + NAD+ → H+ + NADH + D-Tagaturonate | cytosol | 1.1.1. | yjjN | -
Glucuronate isomerase (D-galacturonate) | D-Galacturonate ⇌ D-Tagaturonate | cytosol | 5.3.1.12 | uxaC | -
Tagaturonate reductase | D-Altronate + NAD+ ⇌ H+ + NADH + D-Tagaturonate | cytosol | 1.1.1.58 | uxaB | -
Galactonate dehydratase | D-Galactonate → 2-Dehydro-3-deoxy-D-galactonate + H2O | cytosol | 4.2.1.140, 4.2.1.6 | dgoD | -
2-dehydro-3-deoxygalactonokinase | 2-Dehydro-3-deoxy-D-galactonate + ATP → 2-Dehydro-3-deoxy-D-galactonate 6-phosphate + ADP + H+ | cytosol | 2.7.1.58, 2.7.1.178 | dgoK | -
Glucarate dehydratase | D-Glucarate → 5-Dehydro-4-deoxy-D-glucarate + H2O | cytosol | 4.2.1.40 | gudX or gudD | -
Glucuronate isomerase (D-glucuronate) | D-Glucuronate ⇌ D-Fructuronate | cytosol | 5.3.1.12 | uxaC | -
Mannonate oxidoreductase | D-Mannonate + NAD+ ⇌ D-Fructuronate + H+ + NADH | cytosol | 1.1.1.57 | uxuB | -
Galactitol-1-phosphate dehydrogenase | Galactitol 1-phosphate + NAD+ ⇌ H+ + NADH + D-Tagatose 6-phosphate | cytosol | 1.1.1.251 | gatD | -
Phosphofructokinase | ATP + D-Tagatose 6-phosphate → ADP + H+ + D-Tagatose 1,6-biphosphate | cytosol | 2.7.1.11, 2.7.1.144, 2.7.1.56 | pfkA | -
Hydroxypyruvate reductase (NADH) | H+ + Hydroxypyruvate + NADH → (R)-Glycerate + NAD+ | cytosol | 1.1.1.26, 1.1.1.29, 1.1.1.81 | ycdW or yiaE | -
Hydroxypyruvate reductase (NADPH) | H+ + Hydroxypyruvate + NADPH → (R)-Glycerate + NADP+ | cytosol | 1.1.1.79, 1.1.1.81 | ycdW or yiaE | -
Acetyl-CoA:hexanoate-CoA transferase | Acetyl-CoA + Hexanoate (n-C6:0) → Acetate + Hexanoyl-CoA (n-C6:0CoA) | cytosol | 2.8.3.8 | atoD and atoA | -
B-galactosidase | H2O + Lactose → D-Galactose + D-Glucose | cytosol | 3.2.1.23, 3.2.1.108 | lacZ | -
B-galactosidase | H2O + Lactose → D-Galactose + D-Glucose | periplasm | 3.2.1.23, 3.2.1.108 | bglX | -
Lyxose isomerase | L-Lyxose → L-Xylulose | cytosol | 5.3.1.- | rhaA | -
L-xylulokinase | ATP + L-Xylulose → ADP + H+ + L-Xylulose 5-phosphate | cytosol | 2.7.1.53 | araB or lyxK | -
Malate decarboxylating oxidoreductase (decarboxylating) | D-Malate + NAD+ → CO2 + NADH + Pyruvate | cytosol | 1.1.1.83 | dmlA | -
D-mannonate hydrolyase | D-Mannonate → 2-Dehydro-3-deoxy-D-gluconate + H2O | cytosol | 4.2.1.8 | uxuA | -
2-Oxobutanoate formate lyase | 2-Oxobutanoate + CoA → Formate + Propanoyl-CoA | cytosol | 2.3.1.54 | ((pflA and tdcE) and yfiD) or (pflA and tdcE) | -
Formyl-CoA Transferase | Formyl-CoA(4-) + Oxalate ⇌ Formate + Oxalyl-CoA | cytosol | 2.8.3.16 | frc | -
Oxalyl-CoA decarboxylase | H+ + Oxalyl-CoA → CO2 + Formyl-CoA(4-) | cytosol | 4.1.1.8 | yfdU | -
Phosphoglycolate phosphatase | 2-Phosphoglycolate + H2O → Glycolate + Phosphate | cytosol | 3.1.3.18 | gph | -
Glycolate oxidase | Glycolate + Ubiquinone-8 → Glyoxylate + Ubiquinol-8 | cytosol | - | glcD and glcF and glcE | -
Glycolate oxidase | Glycolate + Menaquinone 8 → Glyoxylate + Menaquinol 8 | cytosol | - | glcD and glcF and glcE | -
Glycolate oxidase | 2-Demethylmenaquinone 8 + Glycolate → 2-Demethylmenaquinol 8 + Glyoxylate | cytosol | - | glcD and glcF and glcE | -
Phytase (periplasm) | 6 H2O + Myo-Inositol hexakisphosphate → Myo-Inositol + 6 Phosphate | periplasm | - | appA | -
Phosphomannomutase | D-Mannose 1-phosphate ⇌ D-Mannose 6-phosphate | cytosol | 5.4.2.8 | cpsG | -
Mannose 6-phosphate phosphatase | H2O + D-Mannose 6-phosphate → D-Mannose + Phosphate | cytosol | - | supH | -
Hexokinase (D-mannose:ATP) | ATP + D-Mannose → ADP + H+ + D-Mannose 6-phosphate | cytosol | 2.7.1.1, 2.7.1.7 | - | -
Phosphopentomutase 2 (deoxyribose) | 2-Deoxy-D-ribose 1-phosphate ⇌ 2-Deoxy-D-ribose 5-phosphate | cytosol | 5.4.2.7 | deoB | -
Deoxyribose-phosphate aldolase | 2-Deoxy-D-ribose 5-phosphate → Acetaldehyde + Glyceraldehyde 3-phosphate | cytosol | 4.1.2.4 | deoC | -
Aldehyde dehydrogenase (acetaldehyde, NADP) | Acetaldehyde + H2O + NADP+ → Acetate + 2 H+ + NADPH | cytosol | 1.2.1.4, 1.2.1.-, 1.2.1.5 | aldB | -
Ribose 1-phosphokinase | ATP + Alpha-D-Ribose 1-phosphate → ADP + H+ + D-Ribose 1,5-bisphosphate | cytosol | - | - | -
Ribose-1,5-bisphosphokinase | ATP + D-Ribose 1,5-bisphosphate → ADP + 5-Phospho-alpha-D-ribose 1-diphosphate | cytosol | 2.7.4.23 | phnN | -
Ribose 5-phosphate phosphatase | H2O + Alpha-D-Ribose 5-phosphate → Phosphate + D-Ribose | periplasm | - | aphA | -
L-rhamnose isomerase | L-Rhamnose ⇌ L-Rhamnulose | cytosol | 5.3.1.14 | rhaA | -
Rhamnulokinase | ATP + L-Rhamnulose → ADP + H+ + L-Rhamnulose 1-phosphate | cytosol | 2.7.1.5 | rhaB | -
L(+)-tartrate dehydratase | L-tartrate → H2O + Oxaloacetate | cytosol | 4.2.1.32 | ttdA and ttdB | -
Taurine dioxygenase | 2-Oxoglutarate + O2 + Taurine → Aminoacetaldehyde + CO2 + H+ + Sulfite + Succinate | cytosol | 1.14.11.17 | tauD | -
UDP-N-acetyl-D-galactosamine pyrophosphohydrolase (periplasm) | H2O + UDP-N-acetyl-D-galactosamine → N-Acetyl-D-galactosamine 1-phosphate + 2 H+ + UMP | periplasm | 3.6.1.45 | ushA | -
N-acetyl-D-galactosamine 1-phosphatase (periplasm) | N-Acetyl-D-galactosamine 1-phosphate + H2O → N-Acetyl-D-galactosamine + Phosphate | periplasm | 3.1.3.10 | - | -
UDP-N-acetyl-D-glucosamine pyrophosphohydrolase (periplasm) | H2O + UDP-N-acetyl-D-glucosamine → N-Acetyl-D-glucosamine 1-phosphate + 2 H+ + UMP | periplasm | 3.6.1.45 | ushA | -
N-acetyl-D-glucosamine 1-phosphatase (periplasm) | N-Acetyl-D-glucosamine 1-phosphate + H2O → N-Acetyl-D-glucosamine + Phosphate | periplasm | 3.1.3.10 | - | -
Alpha,alpha-trehalase (periplasm) | H2O + Trehalose → 2 D-Glucose | periplasm | 3.2.1.28 | treA | -
UDPgalactose pyrophosphohydrolase | H2O + UDPgalactose → Alpha-D-Galactose 1-phosphate + 2 H+ + UMP | periplasm | 3.6.1.45 | ushA | -
D-galactose 1-phosphatase | Alpha-D-Galactose 1-phosphate + H2O → D-Galactose + Phosphate | periplasm | 3.1.3.94 | agp | -
UDPglucose pyrophosphohydrolase | H2O + UDPglucose → D-Glucose 1-phosphate + 2 H+ + UMP | periplasm | 3.6.1.8, 3.6.1.45, 3.6.1.9 | ushA | -
UDP-D-glucuronate pyrophosphohydrolase (periplasm) | H2O + UDP-D-glucuronate → D-Glucuronate 1-phosphate + 2 H+ + UMP | periplasm | - | ushA | -
Glucuronate 1-phosphate phosphatase (periplasm) | D-Glucuronate 1-phosphate + H2O → D-Glucuronate + Phosphate | periplasm | - | - | -
Uridine hydrolase | H2O + Uridine → D-Ribose + Uracil | cytosol | 3.2.2.3 | rihB or rihA or ECABU_c00300 | -
Xylose isomerase | D-Xylose ⇌ D-Xylulose | cytosol | 5.3.1.5 | xylA | -
Xylulokinase | ATP + D-Xylulose → ADP + H+ + D-Xylulose 5-phosphate | cytosol | 2.7.1.17 | araB or xylB | -
Arginine deiminase | L-Arginine + H2O → L-Citrulline + Ammonium | cytosol | 3.5.3.6 | ECABU_c48170 | -
Chitobiose-6-phosphate hydrolase | Chitobiose-6-phosphate + H2O → N-Acetyl-D-glucosamine 6-phosphate + N-Acetyl-D-glucosamine | cytosol | - | celF | - Closed in the default model.
Deoxyribokinase | ATP + Deoxyribose → 2-Deoxy-D-ribose 5-phosphate + ADP + H+ | cytosol | 2.7.1.15 | ECABU_c02920 | -
D Tagatose 1 phosphate kinase | ATP + D-Tagatose-1-phosphate → ADP + H+ + D-Tagatose 1,6-biphosphate | cytosol | - | pfkB | -
Salicin hydrolase | H2O + Salicin → 2-(Hydroxymethyl)phenol + D-Glucose | cytosol | 3.2.1.21 | bglA1 | -
Cellobiose hydrolase | Cellobiose 6 phosphate → D-Glucose 6-phosphate + D-Glucose | cytosol | 3.2.1.86 | bglA1 | -
Cellobiose hydrolase | Cellobiose → 2 D-Glucose | cytosol | 3.2.1.21, 3.2.1.74 | bglA1 | -
L-fucose isomerase | D Arabinose ⇌ D-Ribulose | cytosol | 5.3.1.3 | fucI | -
Galactosamine-6-phosphate isomerase | N Acetyl D galactosamine 6 phosphate → D-Tagatose 6-phosphate | cytosol | - | agaI | -

Genes: yiaE, lyxK, idnO, acs, kdsD, gutQ, murQ, amyA, malS, bglA2, nanA2, atoD, atoA, ECABU_c00300, frmA, nagA1, aldB, alsK, rpiB, allC, alsE, uxaA, malQ, nanE, nanK, ulaG, araA, dhaK, dhaL, dhaM, ptsH, ptsI, ygeX, nfnB, dkgB, dkgA, celF, dgoK, dlgD, kdgK, dgoA, fumA, supH, fucI, fucK, ygbL, fucA, frc, fruK, fucO, wcaK, galK, galM, melA, suhB, aphA, rihB, rihA, gpsA, deoC, nagB, maa, agp, garD, yjjN, dgoD, garL, gudX, gudD, glcD, glcF, glcE, glpK, uxaC, idnK, gntK, gatD, ECABU_c04720, aldA, hyi, ycdW, ulaD, sgbH, idnD, lacZ, bglX, rhaA, mtlD, dmlA, gldA, manA, uxuB, prpD, prpB, prpC, acnB, malZ, malP, ECABU_c31990, uxuA, pflA, tdcE, yfiD, yfdU, pfkA, gph, yqaB, pgm, appA, cpsG, tdcD, ECABU_c32000, yhfW, deoB, phnN, pta, rbsK, araB, ulaF, sgbE, araD, rhaB, rhaD, srlD, uxaB, ttdA, ttdB, tauD, ushA, treC, otsB, otsA, treF, treA, glxR, garR, galE, galT, allD, ulaE, agaZ, agaY, gatZ, gatY, xylA, xylB, ECABU_c48170, ECABU_c02920, pfkB, bglA1, agaI